Ligand: Q61718
Organism: Mus musculus

Receptors in cell-cell communication lists:
- Ifnar1 (Interferon alpha/beta receptor 1): listed by OmniPath ligrecextra; stimulation; PMID 21856167, 8181059, 1834641, 17174979, 7623815, 11698684, 7592797, 21854986, 7932753, 23331499, 9334213
- Ifnar2 (Interferon alpha/beta receptor 2): listed by OmniPath ligrecextra; stimulation; PMID 10984492, 10395669, 10339405, 11278538, 21856167, 11888273, 17001036, 17174979, 21854986, 7623815, 11698684, 8969169, 20496919, 8181059, 21819146, 18027911, 23331499